Inhibition of cGAS-STING signaling in the cytosol by TREX1 (Human)
GO-CAM causal activity model. Organism: Homo sapiens.

Activities in causal order:
1. double-stranded DNA 3'-5' DNA exonuclease activity, enabled by TREX1 [direct assay: PMID 33476576]
   occurs in: endoplasmic reticulum membrane [PMID 33476576]
   part of: negative regulation of cGAS/STING signaling pathway [PMID 33476576]
   removes input for (-) step 2 (CGAS double-stranded DNA binding) [direct assay: PMID 33476576]

2. double-stranded DNA binding, enabled by CGAS [direct assay: PMID 32911482, PMID 32912999]
   occurs in: cytosol [PMID 31544964]
   part of: cGAS/STING signaling pathway [PMID 32911482, PMID 32912999]
   directly positively regulates (+) step 3 (CGAS molecular condensate scaffold activity) [direct assay: PMID 32911482, PMID 32912999]

3. molecular condensate scaffold activity, enabled by CGAS [direct assay: PMID 32911482, PMID 32912999]
   occurs in: cytosol [PMID 31544964]
   part of: cGAS/STING signaling pathway [PMID 32911482, PMID 32912999]
   directly positively regulates (+) step 4 (CGAS 2',3'-cyclic GMP-AMP synthase activity) [direct assay: PMID 30842659, PMID 30842662]

4. 2',3'-cyclic GMP-AMP synthase activity, enabled by CGAS [direct assay: PMID 32911482, PMID 32912999]
   occurs in: cytosol [PMID 31544964]
   part of: cGAS/STING signaling pathway [PMID 32911482, PMID 32912999]

Gene products: CGAS, TREX1